MNXR191236: R02670

Reaction: 2 superoxide + Cinnavalininate + 2 H2O2 = 2 3-hydroxyanthranilate + 4 O2
Mass and charge balanced.
EC numbers: 1.11.1.21 (catalase peroxidase); 1.11.1.6 (catalase)

The same reaction in each source database:
- KEGG R02670: 2 3-Hydroxyanthranilate + 4 Oxygen <=> Cinnavalininate + 2 Superoxide + 2 Hydrogen peroxide + 2 H+
- ModelSEED rxn11962 (R02670): 4 O2 + 2 3-Hydroxyanthranilate = 2 H2O2 + 2 H+ + 2 O2- + Cinnavalininate
- VMH HMR_4227: 4 O2 + 2 3-hydroxyanthranilate => 2 Hydrogen peroxide + 4 h + 2 superoxide + Cinnavalininate
